Gluconeogenesis from L-Malic Acid (SMP0000839, PW000819)

Organism: Escherichia coli
Category: Metabolite Pathway / Metabolic

Description
Gluconeogenesis from L-malic acid starts from the introduction of L-malic acid into cytoplasm either through a C4 dicarboxylate / orotate:H+ symporter or a dicarboxylate transporter (succinic acid antiporter). L-malic acid is then metabolized through 3 possible ways: NAD driven malate dehydrogenase resulting in oxalacetic acid, NADP driven malate dehydrogenase B resulting pyruvic acid or malate dehydrogenase, NAD-requiring resulting in pyruvic acid. Oxalacetic acid is processed by phosphoenolpyruvate carboxykinase (ATP driven) while pyruvic acid is processed by phosphoenolpyruvate synthetase resulting in phosphoenolpyruvic acid. This compound is dehydrated by enolase resulting in an 2-phosphoglyceric acid which is then isomerized by 2,3-bisphosphoglycerate-independent phosphoglycerate mutase resulting in a 3-phosphoglyceric acid which is phosphorylated by an ATP driven phosphoglycerate kinase resulting in a glyceric acid 1,3-biphosphate. This compound undergoes an NADH driven glyceraldehyde 3-phosphate dehydrogenase reaction resulting in a D-Glyceraldehyde 3-phosphate which is first isomerized into dihydroxyacetone phosphate through an triosephosphate isomerase. D-glyceraldehyde 3-phosphate and Dihydroxyacetone phosphate react through a fructose biphosphate aldolase protein complex resulting in a fructose 1,6-biphosphate. Fructose 1,6-biphosphateis is metabolized by a fructose-1,6-bisphosphatase resulting in a Beta-D-fructofuranose 6-phosphate which is then isomerized into a Beta-D-glucose 6-phosphate through a glucose-6-phosphate isomerase.

Reactions and transport
1. Transport: Succinic acid [Cytosol] + L-Malic acid [Periplasmic Space] => Succinic acid [Periplasmic Space] + L-Malic acid [Cytosol]; transporter: dicarboxylate transporter (dcuC, dcuB, dcuA)
2. Transport: Hydrogen Ion [Periplasmic Space] + L-Malic acid [Periplasmic Space] => Hydrogen Ion [Cytosol] + L-Malic acid [Cytosol]; transporter: Aerobic C4-dicarboxylate transport protein (dctA)
3. L-Malic acid + NAD <=> NADH + Hydrogen Ion + Oxalacetic acid
4. Adenosine triphosphate + Oxalacetic acid => Adenosine diphosphate + Carbon dioxide + Phosphoenolpyruvic acid; enzyme: Phosphoenolpyruvate carboxykinase [ATP] (pck); EC 4.1.1.49; in Cytosol
5. Phosphoenolpyruvic acid => 2-Phosphoglyceric acid + Water; enzyme: enolase (eno)
6. 2-Phosphoglyceric acid => 3-Phosphoglyceric acid; enzyme: 2,3-bisphosphoglycerate-independent phosphoglycerate mutase (gpmM)
7. 3-Phosphoglyceric acid + Adenosine triphosphate => Adenosine diphosphate + Glyceric acid 1,3-biphosphate; enzyme: Phosphoglycerate kinase (pgk)
8. NADH + Hydrogen Ion + Glyceric acid 1,3-biphosphate => D-Glyceraldehyde 3-phosphate + NAD + Phosphate; enzyme: Glyceraldehyde 3-phosphate dehydrogenase (gapA)
9. D-Glyceraldehyde 3-phosphate <=> Dihydroxyacetone phosphate; enzyme: triosephosphate isomerase (tpiA); EC 5.3.1.1; in Cytosol
10. Dihydroxyacetone phosphate + D-Glyceraldehyde 3-phosphate => Fructose 1,6-bisphosphate; enzyme: fructose bisphosphate aldolase class I (fbaB), fructose bisphosphate aldolase class II (fbaA); EC 4.1.2.13
11. Water + Fructose 1,6-bisphosphate => β-D-fructofuranose 6-phosphate + Phosphate; enzyme: fructose-1,6-bisphosphatase (yggF, glpX, ybhA, fbp); EC 3.1.3.11
12. β-D-fructofuranose 6-phosphate => β-D-Glucose 6-phosphate; enzyme: phosphoglucose isomerase (pgi); EC 5.3.1.9; in Cytoplasm
13. 2 Hydrogen Ion + Adenosine monophosphate + Phosphoenolpyruvic acid + Phosphate => Water + Pyruvic acid + Adenosine triphosphate; enzyme: phosphoenolpyruvate synthetase (ppsA); EC 2.7.9.2
14. L-Malic acid + NAD => NADH + Pyruvic acid + Carbon dioxide; enzyme: malate dehydrogenase, NAD-requiring (maeA); EC 1.1.1.38
15. L-Malic acid + NADP => Pyruvic acid + Carbon dioxide + NADPH; enzyme: malate dehydrogenase B (maeB); EC 1.1.1.40; in Cytosol

Linked pathways
Galactose Metabolism (SMP0000841) via β-D-Glucose 6-phosphate

Proteins
NAD-dependent malic enzyme (maeA, P26616); Glyceraldehyde-3-phosphate dehydrogenase A (gapA, P0A9B2); Fructose-1,6-bisphosphatase class 1 (fbp, P0A993); Fructose-bisphosphate aldolase class 1 (fbaB, P0A991); Aerobic C4-dicarboxylate transport protein (dctA, P0A830); Fructose-1,6-bisphosphatase class 2 (glpX, P0A9C9); Enolase (eno, P0A6P9); Uncharacterized protein yggF (yggF, P21437); Glucose-6-phosphate isomerase (pgi, P0A6T1); Fructose-bisphosphate aldolase class 2 (fbaA, P0AB71); Phosphoglycerate kinase (pgk, P0A799); Anaerobic C4-dicarboxylate transporter dcuA (dcuA, P0ABN5); Triosephosphate isomerase (tpiA, P0A858); 2,3-bisphosphoglycerate-independent phosphoglycerate mutase (gpmM, P37689); Anaerobic C4-dicarboxylate transporter dcuC (dcuC, P0ABP4); Anaerobic C4-dicarboxylate transporter dcuB (dcuB, P0ABP1); NADP-dependent malic enzyme (maeB, P76558); Phosphoenolpyruvate carboxykinase [ATP] (pck, P22259); Phosphatase ybhA (ybhA, P21829); Phosphoenolpyruvate synthase (ppsA, P23538)

Metabolites
2-Phosphoglyceric acid; 3-Phosphoglyceric acid; Adenosine diphosphate; Adenosine monophosphate; Adenosine triphosphate; Carbon dioxide; D-Glyceraldehyde 3-phosphate; Dihydroxyacetone phosphate; Fructose 1,6-bisphosphate; Glyceric acid 1,3-biphosphate; Hydrogen Ion; L-Malic acid; NAD; NADH; NADP; NADPH; Oxalacetic acid; Phosphate; Phosphoenolpyruvic acid; Pyruvic acid; Succinic acid; Water; β-D-Glucose 6-phosphate; β-D-fructofuranose 6-phosphate

References
PMID 8226637, PMID 25025277, PMID 1701430, PMID 9278503, PMID 16738553, PMID 9205837, PMID 9097039, PMID 1310524, PMID 4942326, PMID 2513001, PMID 16516921, PMID 8041620, PMID 2546007, PMID 1862091, PMID 2990926, PMID 24745552, PMID 6092857, PMID 8346018